Terpenoid compounds metabolism in Limosilactobacillus fermentum ATCC 14931
Subsystem of Koduru2022 - Lactobacillus fermentum ATCC 14931 (BioModels MODEL2210190004), a genome-scale metabolic model of Limosilactobacillus fermentum ATCC 14931. It holds 25 reactions and 18 genes.

reaction | equation | compartment | EC | gene rule | PMID
HMGCOAR: Hydroxymethylglutaryl CoA reductase | Coenzyme A + (R)-Mevalonate + 2 Nicotinamide adenine dinucleotide phosphate <=> 2 H+ + Hydroxymethylglutaryl-CoA + 2 Nicotinamide adenine dinucleotide phosphate - reduced | cytoplasm | 1.1.1.34 | COBRAProtein292 [HMPREF0511_RS07700] | -
HMGCOAS: Hydroxymethylglutaryl CoA synthase | Coenzyme A + H+ + Hydroxymethylglutaryl-CoA <=> Acetoacetyl-CoA + Acetyl-CoA + H2O | cytoplasm | 4.1.3.5 | COBRAProtein293 [HMPREF0511_RS02290] | -
ACACT1: acetyl-CoA C-acetyltransferase | 2 Acetyl-CoA => Acetoacetyl-CoA + Coenzyme A | cytoplasm | 2.3.1.9 | - | -
MEVK: mevalonate kinase | ATP + (R)-Mevalonate => (R)-5-Phosphomevalonate + ADP + H+ | cytoplasm | 2.7.1.36 | COBRAProtein341 [HMPREF0511_RS05940] | -
PMEVK: phosphomevalonate kinase | (R)-5-Phosphomevalonate + ATP => (R)-5-Diphosphomevalonate + ADP | cytoplasm | 2.7.4.2 | COBRAProtein414 [HMPREF0511_RS05930] | -
DPMVD: diphosphomevalonate decarboxylase | (R)-5-Diphosphomevalonate + ATP => ADP + CO2 + Isopentenyl diphosphate + Phosphate | cytoplasm | 4.1.1.33 | COBRAProtein186 [HMPREF0511_RS05935] | -
DMATT: dimethylallyltranstransferase | Dimethylallyl diphosphate + Isopentenyl diphosphate => Geranyl diphosphate + Diphosphate | cytoplasm | 2.5.1.1 | COBRAProtein184 [HMPREF0511_RS07340] | -
GRTT: geranyltranstransferase | Geranyl diphosphate + Isopentenyl diphosphate => Farnesyl diphosphate + Diphosphate | cytoplasm | 2.5.1.10 | COBRAProtein184 [HMPREF0511_RS07340] | -
UDCPDPS: Undecaprenyl diphosphate synthase | Farnesyl diphosphate + 8 Isopentenyl diphosphate => 8 Diphosphate + Undecaprenyl diphosphate | cytoplasm | 2.5.1.31 | COBRAProtein493 [HMPREF0511_RS06365] and COBRAProtein492 [HMPREF0511_RS02235] | -
FRTT2: prenyl transferase | Farnesyl diphosphate + 4 Isopentenyl diphosphate => all trans Heptaprenyl diphosphate + 4 Diphosphate | cytoplasm | 2.5.1.29 | COBRAProtein493 [HMPREF0511_RS06365] | -
DHNAOT: 1 4 dihydroxy 2 naphthoate octaprenyltransferase | 1,4-Dihydroxy-2-naphthoate + all trans Heptaprenyl diphosphate + Nicotinamide adenine dinucleotide => 2-Demethylmenaquinone-7 + CO2 + Nicotinamide adenine dinucleotide - reduced + Diphosphate | cytoplasm | 2.5.1.74 | COBRAProtein179 [HMPREF0511_RS06370] | -
AMMQT8_1: S adenosylmethione2 demethylmenaquinone methyltransferase | 2-Demethylmenaquinone-7 + S-Adenosyl-L-methionine => S-Adenosyl-L-homocysteine + H+ + Menaquinone 7 | cytoplasm | 2.1.1.163 | COBRAProtein92 [HMPREF0511_RS06485] or COBRAProtein91 [HMPREF0511_RS05855] | -
FT: Farnesyl diphosphate Isopentenyl diphosphate farnesyl cistransferase | Farnesyl diphosphate + Isopentenyl diphosphate => Diphosphate + Trans,trans,cis-Geranylgeranyl diphosphate | cytoplasm | 2.5.1.1 | COBRAProtein492 [HMPREF0511_RS02235] | -
IPDDI: isopentenyl-diphosphate D-isomerase | Isopentenyl diphosphate <=> Dimethylallyl diphosphate | cytoplasm | 5.3.3.2 | COBRAProtein310 [HMPREF0511_RS05925] | -
FRTT: geranylgeranyl diphosphate synthase | geranylgeranyl diphosphate synthase + Isopentenyl diphosphate => Geranylgeranyl diphosphate + Diphosphate | cytoplasm | 2.5.1.29 | COBRAProtein493 [HMPREF0511_RS06365] | -
OCTDPS: geranylgeranyl diphosphate synthase | geranylgeranyl diphosphate synthase + 5 Isopentenyl diphosphate => all-trans-Octaprenyl diphosphate + 5 Diphosphate | cytoplasm | 2.5.1.90 | COBRAProtein493 [HMPREF0511_RS06365] and COBRAProtein184 [HMPREF0511_RS07340] | -
PPPGO: protoporphyrinogen oxidase (aerobic) | 1.5 O2 + Protoporphyrinogen_IX => 3 H2O + Protoporphyrin | cytoplasm | 1.3.3.4 | COBRAProtein423 [HMPREF0511_RS04510] | -
ADCYRS: Adenosylcobyric acid synthase (glutamine-hydrolysing) | Adenosyl cobyrinate diamide + 4 ATP + 4 L-Glutamine + 4 H2O <=> Adenosyl-cobyric acid + 4 ADP + 4 L-Glutamate + 4 H+ + 4 Phosphate | cytoplasm | 6.3.5.10 | COBRAProtein514 [HMPREF0511_RS04490] | -
AMMQT8_2: ubiquinone/menaquinone biosynthesis methyltransferase | 2-Demethylmenaquinone 8 + S-Adenosyl-L-methionine => S-Adenosyl-L-homocysteine + H+ + Menaquinone 8 | cytoplasm | 2.1.1.163 | COBRAProtein92 [HMPREF0511_RS06485] | -
MVNOR: (R)-Mevalonate:NAD+ oxidoreductase (CoA-acetylating) | Coenzyme A + (R)-Mevalonate + 2 Nicotinamide adenine dinucleotide => 2 H+ + Hydroxymethylglutaryl-CoA + 2 Nicotinamide adenine dinucleotide - reduced | cytoplasm | 1.1.1.88 | COBRAProtein292 [HMPREF0511_RS07700] | -
SUCBZS: O-succinylbenzoate synthase | 2 Succinyl 6 hydroxy 2 4 cyclohexadiene 1 carboxylate => H2O + o_Succinylbenzoate | cytoplasm | 4.2.1.113 | COBRAProtein559 [HMPREF0511_RS00580] | -
SUCBZL: o-succinylbenzoate-CoA ligase | ATP + Coenzyme A + o_Succinylbenzoate => AMP + Diphosphate + O Succinylbenzoyl CoA | cytoplasm | 6.2.1.26 | COBRAProtein558 [HMPREF0511_RS05320] | -
NPHS: naphthoate synthase | O Succinylbenzoyl CoA => Coenzyme A + 1,4-Dihydroxy-2-naphthoate | cytoplasm | 4.1.3.36 | COBRAProtein554 [HMPREF0511_RS05325] | -
UPPDC1: uroporphyrinogen decarboxylase (uroporphyrinogen III) | 4 H+ + Uroporphyrinogen III => 4 CO2 + Coproporphyrinogen III | cytoplasm | 4.1.1.37 | COBRAProtein561 [HMPREF0511_RS01770] | -
UPPDC2: uroporphyrinogen decarboxylase (uroporphyrinogen I) | 4 H+ + Uroporphyrinogen I => 4 CO2 + Coproporphyrinogen I | cytoplasm | 4.1.1.37 | COBRAProtein561 [HMPREF0511_RS01770] | -